Type: phenotype
Organism: Homo sapiens

Curated causal relations that act on it:
ALKBH8-TRM112 methyltransferase complex (complex: ALKBH8, TRMT112) up-regulates [this phenotype] (indirect).
  Evidence (PMID 34948388; Homo sapiens): Methylation is an essential epigenetic modification mainly catalysed by S-Adenosyl methionine-dependent methyltransferases (MTases). Several MTases require a cofactor for their metabolic stability and enzymatic activity. TRMT112 is a small evolutionary conserved protein that acts as a co-factor and activator for different MTases involved in rRNA, tRNA and protein methylation. Using a SILAC screen, we pulled down seven methyltransferases-N6AMT1, WBSCR22, METTL5, ALKBH8, THUMPD2, THUMPD3 and TRMT11-as interaction partners of TRMT112. We showed that TRMT112 stabilises all seven MTases in cells.

BUD23-TRM112 methyltransferase complex (complex: BUD23, TRMT112) up-regulates [this phenotype] (indirect).
  Evidence (PMID 34948388; Homo sapiens): Methylation is an essential epigenetic modification mainly catalysed by S-Adenosyl methionine-dependent methyltransferases (MTases). Several MTases require a cofactor for their metabolic stability and enzymatic activity. TRMT112 is a small evolutionary conserved protein that acts as a co-factor and activator for different MTases involved in rRNA, tRNA and protein methylation. Using a SILAC screen, we pulled down seven methyltransferases-N6AMT1, WBSCR22, METTL5, ALKBH8, THUMPD2, THUMPD3 and TRMT11-as interaction partners of TRMT112. We showed that TRMT112 stabilises all seven MTases in cells.

HMT (complex: KMT2D, WDR5, ASH2L) up-regulates [this phenotype] (indirect).
  Evidence (PMID 17500065; Homo sapiens): Here we show that while ectopically expressed PTIP is capable of interacting with DNA damage response proteins including 53BP1, endogenous PTIP, and a novel protein PA1 are both components of a Set1-like histone methyltransferase (HMT) complex that also contains ASH2L, RBBP5, WDR5, hDPY-30, NCOA6, SET domain-containing HMTs MLL3 and MLL4, and substoichiometric amount of JmjC domain-containing putative histone demethylase UTX. PTIP complex carries robust HMT activity and specifically methylates lysine 4 (K4) on histone H3.

METTL5-TRM112 methyltransferase complex (complex: TRMT112, METTL5) up-regulates [this phenotype] (indirect).
  Evidence (PMID 31328227; Homo sapiens): Here, we identify METTL5 as the enzyme responsible for 18S rRNA m6A modification and confirm ZCCHC4 as the 28S rRNA modification enzyme. We show that METTL5 must form a heterodimeric complex with TRMT112, a known methyltransferase activator, to gain metabolic stability in cells.

N6AMT1-TRM112 methyltransferase complex (complex: N6AMT1, TRMT112) up-regulates [this phenotype] (indirect).
  Evidence (PMID 34948388; Homo sapiens): Methylation is an essential epigenetic modification mainly catalysed by S-Adenosyl methionine-dependent methyltransferases (MTases). Several MTases require a cofactor for their metabolic stability and enzymatic activity. TRMT112 is a small evolutionary conserved protein that acts as a co-factor and activator for different MTases involved in rRNA, tRNA and protein methylation. Using a SILAC screen, we pulled down seven methyltransferases-N6AMT1, WBSCR22, METTL5, ALKBH8, THUMPD2, THUMPD3 and TRMT11-as interaction partners of TRMT112. We showed that TRMT112 stabilises all seven MTases in cells.

THUMPD2-TRM112 methyltransferase complex (complex: TRMT112, THUMPD2) up-regulates [this phenotype] (indirect).
  Evidence (PMID 34948388; Homo sapiens): Methylation is an essential epigenetic modification mainly catalysed by S-Adenosyl methionine-dependent methyltransferases (MTases). Several MTases require a cofactor for their metabolic stability and enzymatic activity. TRMT112 is a small evolutionary conserved protein that acts as a co-factor and activator for different MTases involved in rRNA, tRNA and protein methylation. Using a SILAC screen, we pulled down seven methyltransferases-N6AMT1, WBSCR22, METTL5, ALKBH8, THUMPD2, THUMPD3 and TRMT11-as interaction partners of TRMT112. We showed that TRMT112 stabilises all seven MTases in cells.

THUMPD3-TRM112 methyltransferase complex (complex: TRMT112, THUMPD3) up-regulates [this phenotype] (indirect).
  Evidence (PMID 34948388; Homo sapiens): Methylation is an essential epigenetic modification mainly catalysed by S-Adenosyl methionine-dependent methyltransferases (MTases). Several MTases require a cofactor for their metabolic stability and enzymatic activity. TRMT112 is a small evolutionary conserved protein that acts as a co-factor and activator for different MTases involved in rRNA, tRNA and protein methylation. Using a SILAC screen, we pulled down seven methyltransferases-N6AMT1, WBSCR22, METTL5, ALKBH8, THUMPD2, THUMPD3 and TRMT11-as interaction partners of TRMT112. We showed that TRMT112 stabilises all seven MTases in cells.

TRMT11-TRM112 methyltransferase complex (complex: TRMT11, TRMT112) up-regulates [this phenotype] (indirect).
  Evidence (PMID 34948388; Homo sapiens): Methylation is an essential epigenetic modification mainly catalysed by S-Adenosyl methionine-dependent methyltransferases (MTases). Several MTases require a cofactor for their metabolic stability and enzymatic activity. TRMT112 is a small evolutionary conserved protein that acts as a co-factor and activator for different MTases involved in rRNA, tRNA and protein methylation. Using a SILAC screen, we pulled down seven methyltransferases-N6AMT1, WBSCR22, METTL5, ALKBH8, THUMPD2, THUMPD3 and TRMT11-as interaction partners of TRMT112. We showed that TRMT112 stabilises all seven MTases in cells.

Regulated entity: Protein_methylation
Identifier: SIGNOR-PH240